Organism: Homo sapiens
Assembly: Heterotrimer

Components:
- METTL15 (12S rRNA N(4)-cytidine methyltransferase METTL15, UniProt A6NJ78), 1 copy
- ribosomal RNA (CHEBI:18111)
- S-adenosyl-L-methionine zwitterion (CHEBI:59789), 1 copy
- RBFA (Putative ribosome-binding factor A, mitochondrial, UniProt Q8N0V3), 1 copy

Rhea reactions: RHEA:62524
PDB structures: 8IPL
hu.MAP: huMAP3_03901.1
Evidence: physical interaction evidence used in manual assertion (ECO:0000353); wwpdb:8IPM
References: PMID 31665743, PMID 38291322, PMID 35676484

Complex: METTL15-RBFA mitochondrial metabolism regulatory complex
Complex Portal accession: CPX-12100
Also called: C18orf22-METT5D1 complex

Mitochondrial assembly factor complex involved in mitochondrial small subunit (SSU) assembly and mitochondrial translation. METTL15 functions as the principal N4-methylcytidine (m4C) methyltransferase in human mitochondria, responsible for modifying C839 in 12S rRNA, RBFA is believed to act as a scaffolding protein, recruited to helices 44 and 45 of the mitochondrial SSU 12S rRNA. The m4C839 modification is thought to stabilize 12S rRNA folding, promoting proper subunit maturation. Loss of METTL15 impairs mitochondrial translation by disrupting SSU assembly, particularly the incorporation of late-stage components. Defects in mitochondrial ribosome assembly are associated with a broad range of mitochondrial diseases and developmental disorders.

Properties: Binding of RBFA to 12S rRNA depends on its KH-like domain and also on the basic amino acids in its N-terminus, which together facilitate correct mitochondrial ribosome assembly. RBFA is also thought to play a key role in recruiting METTL15 to the mitochondrial SSU, with its C-terminal helix being essential for METTL15 recognition.

Gene Ontology: mitochondrial small ribosomal subunit assembly (GO:0180026); methyltransferase complex (GO:0034708); rRNA binding (GO:0019843); methyltransferase activity (GO:0008168)